Possible Homo sapiens genes, matched automatically to the figure's text: LAP, MTOR, SMAD2, SMAD4, TGFBR1
Possible Mus musculus genes, matched automatically to the figure's text: Mtor, Smad2, Smad4, Tgfbr2, Tgfbr1

Caption: Schematic illustrations of this study. Inhibition of mTOR activity with rapamycin results in a hyperactive PI3K-Akt pathway, whereas this activation inhibits the expression of CTGF in HPCs. In addition, rapamycin increased ROS generation and latent TGF-β activation which subsequently activated TGF-β-Smad2 signaling to promote CTGF expression.
Paper: Rapamycin Upregulates Connective Tissue Growth Factor Expression in Hepatic Progenitor Cells Through TGF-β-Smad2 Dependent Signaling. Yu Wu, et al. Front Pharmacol. 2018;9:877. PMC6092675, F8
Pathway figure: Inhibition of mTOR activity with rapamycin
